A compound

## Properties
Formula: C41H66N7O17P3S
Exact mass: 1053.3449
Mol weight: 1053.9857

## Reactions
(11Z,14Z,17Z)-Icosatrienoyl-CoA + Reduced acceptor + Oxygen <=> this compound + Acceptor + 2 H2O (R11058, EC 1.14.19.37)

This compound is (5Z,11Z,14Z,17Z)-Icosa-5,11,14,17-tetraenoyl-CoA.
KEGG compound C21083

## Cross-references
PubChem: 295369345
